Automatic matches of the figure's words to Homo sapiens gene names (unchecked): BAS, CYP7A1, TLR4, FGFR4, FGF19

Caption: Roles of the gut–liver axis in MASLD. Dysbiosis of the gut microbiota renders the bowel more permeable, allowing the transport of LPS, BAs, and SCFAs. BAs are synthesized from cholesterol in the liver and metabolized in the intestine by the gut microbiome. FXR activation modulates bile synthesis and subsequently promotes glycogen but inhibits GNG. TGR5 activation induces intestinal GLP-1 release and maintains glucose homeostasis and insulin sensitivity. LPS is recognized by TLR4 and is associated with insulin resistance. TGR5 induces intestinal GLP-1 release. FGF19 binding to FGFR4 not only with a cofactor (β-Klotho) inhibits CREB phosphorylation and GNG but also propagates the Ras/ERK/p90 ribosomal S6 kinase signaling pathway and stimulates glycogen synthesis. ASBT: Apical sodium-dependent bile acid transporter; BAs: Bile acids; BSEP: Bile salt export pump; CA: Cholic acid; cAMP: Cyclic adenosine monophosphate; CDCA: Chenodeoxycholic acid; CREB: cAMP regulatory element-binding protein; CYP7A1: Cytochrome P450 7A1; FGF19: Fibroblast growth factor 19; FGFR4: Fibroblast growth factor receptor 4; FXR: Farnesoid X receptor; GLP-1: Glucagon-like peptide-1; GNG: Gluconeogenesis; LPS: Lipopolysaccharide; LSECs: Liver sinusoidal endothelial cells; MASLD: Metabolic dysfunction-associated steatotic liver disease; SCFAs: Short-chain fatty acids; SIBO: Small intestinal bacterial overgrowth; TGR5: Takeda G protein-coupled receptor 5; TLR4: Toll-like receptor 4
Paper: MASLD development: From molecular pathogenesis toward therapeutic strategies. Zhu Yang, et al. Chin Med J (Engl). 2025 Jul 10;138(15). PMC12321477, F5
Pathway figure: The gut–liver axis in MASLD
